MNXR200605: O-antigen ligase

Reaction: Salmonella enterica serotype O:4 (B1) O antigen (MNXM1134092) + lipid A-core oligosaccharide (Salmonella typhimurium) (MNXM1363724) = di-trans,octa-cis-undecaprenyl diphosphate (MNXM1364683) + lipopolysaccharide (Salmonella LT2) (MNXM1563098)
Not balanced or not checked.
EC numbers: 2.4.99.26 (O-antigen ligase)

The same reaction in each source database:
- MetaCyc RXN1R65-45 (O-antigen ligase): Salmonella enterica serotype O:4 (B1) O antigen + lipid A-core oligosaccharide (Salmonella typhimurium) => lipopolysaccharide (Salmonella LT2) + di-trans,octa-cis-undecaprenyl diphosphate + H+
